Rps3a: innate immunity interactions
Curated in InnateDB. Organism: Mus musculus.

- Eed physically associates with Rps3a (physical association). coimmunoprecipitation, stem cell, embryo, PMID 24457600